Equation: gibberellin A9 + S-adenosyl-L-methionine = O-methyl gibberellin A9 + S-adenosyl-L-homocysteine
Left side:
- gibberellin A9 [gibberellin A9(1−)]: CHEBI:73255; formula C19H23O4, charge -1; SMILES C=C1C[C@]23C[C@H]1CC[C@H]2[C@@]12CCC[C@@](C)(C(=O)O1)[C@H]2[C@@H]3C(=O)[O-]
- S-adenosyl-L-methionine [S-adenosyl-L-methionine zwitterion]: CHEBI:59789; formula C15H23N6O5S, charge 1; SMILES C[S+](CC[C@H]([NH3+])C(=O)[O-])C[C@H]1O[C@@H](n2cnc3c(N)ncnc32)[C@H](O)[C@@H]1O
Right side:
- O-methyl gibberellin A9 [gibberellin A9 methyl ester]: CHEBI:73256; formula C20H26O4, charge 0; SMILES C=C1C[C@]23C[C@H]1CC[C@H]2[C@@]12CCC[C@@](C)(C(=O)O1)[C@H]2[C@@H]3C(=O)OC
- S-adenosyl-L-homocysteine [S-adenosyl-L-homocysteine zwitterion]: CHEBI:57856; formula C14H20N6O5S, charge 0; SMILES Nc1ncnc2c1ncn2[C@@H]1O[C@H](CSCC[C@H]([NH3+])C(=O)[O-])[C@@H](O)[C@H]1O
Reaction SMILES (left to right): [H][C@]12CC[C@]3([H])[C@](CC1=C)(C2)[C@@H](C(=O)[O-])[C@@]1([H])[C@@]32CCC[C@@]1(C)C(=O)O2.C[S+](CC[C@H]([NH3+])C(=O)[O-])C[C@H]1O[C@@H](N2C=NC3=C2N=CN=C3N)[C@H](O)[C@@H]1O>>[H][C@@]12CC[C@@H]3C[C@]1(CC3=C)[C@@H](C(=O)OC)[C@@]1([H])[C@@]23CCC[C@@]1(C)C(=O)O3.NC1=NC=NC2=C1N=CN2[C@@H]1O[C@H](CSCC[C@H]([NH3+])C(=O)[O-])[C@@H](O)[C@H]1O
Status: approved, chemically balanced.

Enzymes curated in Swiss-Prot (1 proteins, 1 organisms):
- Arabidopsis thaliana (Mouse-ear cress): GAMT1 (F4JUY5; experimental; PMID:17220201)

Literature: PMID:17220201

Enzyme classification: EC 2.1.1.275, gibberellin A9 O-methyltransferase; EC 2.1.1.276, gibberellin A4 carboxyl methyltransferase
Gene Ontology function: GO:0102117 gibberellin A9 carboxyl methyltransferase activity
Cross-references: MetaCyc RXN-11358; KEGG R10449
Rhea entry RHEA:36119.
